MNXR177913: RXN66-183.c

Reaction: Erythrohydrobupropion (MNXM731776) = bupropion (MNXM97214)
Not balanced or not checked.

The same reaction in each source database:
- ModelSEED rxn26843 (RXN66-183.c): 2 H+ + Bupropion = R,S-hydrobupropion
